TAD3 (SGD:S000004308)
Organism: Saccharomyces cerevisiae S288C
Type: Gene Ontology causal activity model

Annotated activities:
- TAD3 acts in tRNA modification [direct assay: PMID 10550050]
- TAD3 has tRNA-specific adenosine deaminase activity [direct assay: PMID 10550050]
- TAD3 has zinc ion binding [automatically integrated combinatorial: PMID 30358795]
Other statements:
- TAD3 (located in cytoplasm) [high throughput direct assay: PMID 14562095]
- TAD3 (located in nucleus) [high throughput direct assay: PMID 14562095]